MNXR120953: multiple inositol-polyphosphate phosphatase

Reaction: 1D-myo-inositol 2,4,5-triphosphate + phosphate = 1D-myo-inositol 2,3,4,5-tetrakisphosphate + H2O
Mass and charge balanced.
Compounds:
- 1D-myo-inositol 2,4,5-triphosphate (MNXM163348; chebi:177296), C6H9O15P3, charge -6, SMILES O=P([O-])([O-])O[C@H]1[C@@H](O)[C@H](O)[C@@H](OP(=O)([O-])[O-])[C@H](OP(=O)([O-])[O-])[C@H]1O
- phosphate (MNXM9; chebi:43474), HO4P, charge -2, SMILES [H]OP(=O)([O-])[O-]
- 1D-myo-inositol 2,3,4,5-tetrakisphosphate (MNXM164713; chebi:177295), C6H8O18P4, charge -8, SMILES O=P([O-])([O-])O[C@@H]1[C@@H](OP(=O)([O-])[O-])[C@@H](OP(=O)([O-])[O-])[C@@H](O)[C@H](O)[C@H]1OP(=O)([O-])[O-]
- H2O (WATER; mnx:WATER), H2O, charge 0, SMILES [H]O[H]
EC numbers: 3.1.3.62 (multiple inositol-polyphosphate phosphatase)

The same reaction in each source database:
- MetaCyc RXN-17489: D-myo-inositol (2,3,4,5) tetrakisphosphate + H2O => D-myo-inositol (2,4,5) trisphosphate + phosphate
- Rhea 68316: 1D-myo-inositol 2,3,4,5-tetrakisphosphate + H2O = 1D-myo-inositol 2,4,5-triphosphate + phosphate
- ModelSEED rxn44883: H2O + 1D-myo-inositol (2,3,4,5) tetrakisphosphate = Phosphate + 1D-myo-inositol (2,4,5) trisphosphate
